RBBP4: pathway-derived functional interactions
Reactome functional interaction network. Organism: Homo sapiens.

RBBP4 acts on [activation] GLI3, TAF1A, TAF1B, TAF1C, TAF1D, TBP, UBTF.
RBBP4 acts on [catalysis, same complex, shared input] H3-3A, H3C1, H3C15, H4C1.
RBBP4 inhibits (-) [inhibition, same complex, shared input] SMAD2, SMAD4.
RBBP4 inhibits (-) [inhibition] GLI1, SMAD3.
RBBP4 inhibits (-) and is acted on by [activation, expression control, inhibition, same complex, shared input] E2F1, MAX.
RBBP4 inhibits (-) and is acted on by [activation, inhibition, same complex, shared input] EBF2, HNRNPU.
RBBP4 inhibits (-) and is acted on by [activation, inhibition, same complex] RXRA.
RBBP4 inhibits (-) and is acted on by [activation, inhibition, shared input] CREBBP, EP300.
RBBP4 inhibits (-) and is acted on by [activation, inhibition] ARRB2, ATF2, CITED1, EGR1, MAF1, MYC, PPARG, PPARGC1A, SMO, TP53.
RBBP4 is acted on by [activation, same complex, same reaction, shared input] HDAC3, TFDP1, TFDP2.
RBBP4 is acted on by [activation, same complex, shared input] E2F2, E2F3, NCOR1.
RBBP4 is acted on by [activation] GPS2, HOXA1, NCOR2, TBL1X, TBL1XR1.
RBBP4 is acted on by [catalysis, shared input] ASH2L, DPY30, KDM6A, KMT2C, KMT2D, NCOA6, PAGR1, PAXIP1, RBBP5, WDR5.
RBBP4 is acted on by [catalysis] DYRK1A.
RBBP4 is acted on by [expression control, same complex, shared input] E2F6.
RBBP4 is functionally linked, without direction, to [same complex, same reaction, shared input] CHD3, CHD4, E2F4, E2F5, HDAC1, HDAC2, MBD3, MTA2, RBBP7, RBL2, SAP18, SAP30, ZNF423.
RBBP4 is functionally linked, without direction, to [same complex, same reaction] ARID4A, ARID4B, BRMS1, MTA1, MTA3, SAP30L, SUDS3.
RBBP4 is functionally linked, without direction, to [same complex, shared input] ACTB, ACTL6A, ARID1A, ARID1B, BCL7A, BCL7B, BCL7C, C19ORF84, CBX1, CENPC, CENPH, CENPI, CENPK, CENPL, CENPM, CENPN, CENPO, CENPP, CENPQ, CENPS, CENPT, CENPU, CENPW, CENPX, DAXX, DNMT1, DNMT3A, DNMT3B, DNMT3L, DPF1, DPF2, DPF3, EED, EHMT2, EPC1, ERCC6, EZH2, FOXM1, GATA1, GATAD2A, GATAD2B, ITGB3BP, KNL1, MBD2, MBD3L2, MIS18A, MIS18BP1, MXD1, MYBL2, OIP5, PIWIL4, PML, RB1, SALL4, SIN3A, SIN3B, SMARCA2, SMARCA4, SMARCB1, SMARCC1, SMARCC2, SMARCD1, SMARCD2, SMARCD3, SMARCE1, SPOCD1, SS18, SS18L1, SUZ12, TTF1, UBE3A, ZFPM1, ZNF93.
RBBP4 is functionally linked, without direction, to [same complex] AEBP2, AJUBA, CENPA, CTBP1, CTCF, HJURP, JARID2, LIN37, LIN52, LIN54, LIN9, MECP2, MTF2, NPM1, NY-CO-41, PCGF2, PHF1, PHF19, RARA, RARB, RARG, RUVBL1, SKI, SKIL, SUFU, TGIF1, YY1, ZNFX1.
RBBP4 is functionally linked, without direction, to [same reaction, shared input] PRMT5.
RBBP4 is functionally linked, without direction, to [same reaction] HDAC5, HDAC7, HMG20B, JUN, KDM1A, MECOM, NR2E1, PHF21A, RBL1, RCOR1, REST, SNAI1, SNAI2.
RBBP4 is functionally linked, without direction, to [shared input] NCOA3, PAX6, POLR2A, POLR2B, POLR2C, POLR2D, POLR2E, POLR2F, POLR2G, POLR2H, POLR2I, POLR2J, POLR2K, POLR2L, RSF1, SMARCA5, WDR77.
RBBP4 is inhibited by (-) [inhibition, same complex, shared input] TRIM28.